Kinase or kinase group: MAPK6 (mitogen-activated protein kinase 6)
Species: Homo sapiens
Database: Phospho.ELM

Substrates and sites (2):
- IER3 (immediate early response 3): T18 HPTMTILQAPTPAPSTIPGPR; PMID 12356731
- MAPK6 (mitogen-activated protein kinase 6): S189 DPHYSHKGHLSEGLVTKWYRS; PMID 8621539
